Pathway: ADP-L-glycero-beta-D-manno-heptose biosynthesis
Organism: Actinobacillus pleuropneumoniae serotype 5b (strain L20)

Class: Nucleotide-sugar biosynthesis

Sub-pathway: ADP-L-glycero-beta-D-manno-heptose from D-glycero-beta-D-manno-heptose 7-phosphate
Step 1 of 4: Bifunctional protein HldE, gene hldE (APL_0402), UniProt A3MZC0, EC 2.7.1.167, 2.7.7.70
  D-glycero-beta-D-manno-heptose 7-phosphate + ATP = D-glycero-beta-D-manno-heptose 1,7-bisphosphate + ADP + H(+) [RHEA:27473]
  D-glycero-beta-D-manno-heptose 1-phosphate + ATP + H(+) = ADP-D-glycero-beta-D-manno-heptose + diphosphate [RHEA:27465]
  Function: Catalyzes the phosphorylation of D-glycero-D-manno-heptose 7-phosphate at the C-1 position to selectively form D-glycero-beta-D-manno-heptose-1,7-bisphosphate.
  Function: Catalyzes the ADP transfer from ATP to D-glycero-beta-D-manno-heptose 1-phosphate, yielding ADP-D-glycero-beta-D-manno-heptose.
  Evidence for the pathway: by sequence model
Step 3 of 4: Bifunctional protein HldE, gene hldE (APL_0402), UniProt A3MZC0, EC 2.7.1.167, 2.7.7.70
  D-glycero-beta-D-manno-heptose 7-phosphate + ATP = D-glycero-beta-D-manno-heptose 1,7-bisphosphate + ADP + H(+) [RHEA:27473]
  D-glycero-beta-D-manno-heptose 1-phosphate + ATP + H(+) = ADP-D-glycero-beta-D-manno-heptose + diphosphate [RHEA:27465]
  Evidence for the pathway: by sequence model
Step 4 of 4: ADP-L-glycero-D-manno-heptose-6-epimerase, gene hldD (APL_1710), UniProt A3N308, EC 5.1.3.20
  ADP-D-glycero-beta-D-manno-heptose = ADP-L-glycero-beta-D-manno-heptose [RHEA:17577]
  Cofactors: NADP(+)
  Function: Catalyzes the interconversion between ADP-D-glycero-beta-D-manno-heptose and ADP-L-glycero-beta-D-manno-heptose via an epimerization at carbon 6 of the heptose.
  Evidence for the pathway: by sequence model
